Text mining of the figure suggests these Mus musculus genes: Fasl, Fas, Bid

Caption: The two main pathways involved in estrogen-induced apoptosis regulation. This apoptosis can be triggered either through the extrinsic death-receptor pathway with an increase in Fas ligand () or Fas () or via the intrinsic pathway of mitochondrial disruption and release of cytochrome C (). E2, estradiol (the most potent estrogen in women); ERE, estrogen response element; BID, Bcl-2–interacting domain.
Paper: Paradoxical Clinical Effect of Estrogen on Breast Cancer Risk: A “New” Biology of Estrogen-induced Apoptosis. V. Craig Jordan, et al. Cancer Prev Res (Phila). ;4(5):633-637. PMC3100896, F1
Pathway figure: The two main pathways involved in estrogen-induced apoptosis regulation
